Regulated operon: yqzH
Species: Bacillus subtilis 168
Database: DBTBS 4.1

Genes
Genes Synonyms Direction Genome position Function COG ID
yqzH
+ 2465966..2466172

 

Operon evidence: Northern blotting
Reference: BSORF

Promoters

Binding factor Regulation Location Absolute position Binding seq.(cis-element) Experimental evidence
LexA Negative ND 2465838..2465861 ATATGCGAAAGTATGTTCGTTTTA Au N, et al. (2005): GS
LexA Negative ND 2465810..2465833 TAAAAAGAACTTATGTTCGCTTTT Au N, et al. (2005): GS

Terminator

No Data
